A compound

Properties:
Formula: C42H41O24
Exact mass: 929.1988
Mol weight: 929.76

Reactions:
4'''-Demalonylsalvianin + Malonyl-CoA <=> this compound + CoA (R06800, EC 2.3.1.214)

Pathways:
Anthocyanin biosynthesis (map00942)
Biosynthesis of secondary metabolites (map01110)

Classification:
Lipids > PK  Polyketides > PK12 Flavonoids > PK1201 Anthocyanidins
Phytochemical compounds > Flavonoids > Flavonoids > Anthocyanidins and anthocyanins
Glycosides > O-glycosides > Anthocyanin glycosides > Glycosylated pelargonidin

The compound described above: Salvianin
KEGG compound C12647

Cross-references:
PubChem: 583037
ChEBI: 32115
LIPIDMAPS: LMPK12010449
KNApSAcK: C00006778
J-GLOBAL: J493.647G
